Organisms with evidence: Dalbergia cochinchinensis
Source: PlantCyc 17.0

Reactions in order:
1. unknown isoflavone => dalcochinin-8'-O-β-glucoside
   no enzyme is linked to this step in the database
2. dalcochinin-8'-O-β-glucoside + H2O => dalcochinin + D-glucopyranose (EC 3.2.1)
   enzyme: dalcochinase [Dalbergia cochinchinensis], encoded by BGLU1; evidence: PMID 11098143. Note: A cDNA clone was isolated from Dalbergia cochinchinensis Thai rosewood seeds. The cDNA was recombinantly expressed in E.coli and the molecular weight of the protein was determined at 62.2 kDa. The protein was 60% identical to the cyanogenic beta-glucosidase from white clover glycosyl hydrolase family 1 (GH1) the protein was also expressed in Pichia pastoris and the activity of secreted protein was demonstrated to have the same enzyme activity as that of the native protein. The enzyme was shown to catalyze the conversion of the natural substrate, dalcochinin-8'-O-β-glucoside to give the aglycone dalcochinin and a monosaccahride.

Genes (1): BGLU1

The pathway described above is: dalcochinin biosynthesis

Identifier: PWY-5821
Pathway class: Isoflavonoid Biosynthesis
Linked pathways: unknown isoflavone -> flavonoid biosynthesis
Expected taxonomic range: Fabaceae
References: PMID 17998137, 16814564

Summary:
The isoflavonoid glycosides in legumes have conservative patterns of glycosylations, the monosaccharides are usually β-glucopyranosides, the fewer dissacharides are of the β-glucopyranosides type. The uncommon sugar β-apiofuranose is found invariably linked to C-4 of the aglycone. The biosynthesis of legume isoflavonoid glycosides is poorly understood. A few isoflavonoid-specific glucotransferases have been cloned providing some insight into the mechanism of isoflavonoid production in legumes. In Dalbergia cochinchinensis, an isoflavonoid β-glucosidase called dalcochinase had been isolated and cloned [PMID 17998137]. This enzyme hydrolyzes the rotenoid glycoside dalcochinin-8'-O-β-glucoside [PMID 16814564]. Dalcochinase has also been shown to carry out reverse hydrolysis of saccharides in the presence of excess sugars.
